superpathway of UDP-N-acetylglucosamine-derived O-antigen building blocks biosynthesis (MetaCyc pathway; reactions matched in BKMS-react)

- UDP-N-acetylglucosamine 4,6-dehydratase (configuration-inverting) (EC 4.2.1.115): UDP-N-acetyl-alpha-D-glucosamine = UDP-2-acetamido-2,6-dideoxy-beta-L-arabino-hex-4-ulose + H2O
   note: natural substrates
   ids: MetaCyc RXN-9998; SABIO-RK 14430; BRENDA BR49016
-  (EC 3.5.3): UDP-N-acetyl-beta-L-fucosamine + ammonium = UDP-2,6-dideoxy-2-acetamidino-beta-L-galactose + H2O
   note: natural substrates
   ids: MetaCyc RXN-14782
-  (EC 3.5.3): UDP-2,3-diacetamido-2,3-dideoxy-alpha-D-mannuronate + ammonium = UDP-2,3-diacetamidino-2,3-dideoxy-alpha-D-mannuronate + H2O
   note: natural substrates
   ids: MetaCyc RXN-14783
Gene names in square brackets are Swiss-Prot proteins with that EC number.